Transcription factor: ZNF236 (zinc finger protein 236)
Species: Homo sapiens
Database: CollecTRI
Content: signed transcription factor to target gene interactions collected from curated and text-mined resources

Targets with no sign in the literature, counted as activated by default (14):
- CXCL9 (C-X-C motif chemokine ligand 9): ExTRI; PMID 9832517
- INS (insulin): ExTRI; PMID 18035054, 9871795
- PDX1 (pancreatic and duodenal homeobox 1): ExTRI; PMID 24126110
- CSNK2A2 (casein kinase 2 alpha 2): ExTRI; PMID 24126110
- SLC2A2 (solute carrier family 2 member 2): ExTRI; PMID 7929431
- FERMT2 (FERM domain containing kindlin 2): ExTRI; PMID 9832517
- MAPK3 (mitogen-activated protein kinase 3): ExTRI; PMID 9832517
- CHMP4A (charged multivesicular body protein 4A): ExTRI; PMID 9832517
- PKLR (pyruvate kinase L/R): ExTRI; PMID 10497199
- ADH1B (alcohol dehydrogenase 1B (class I), beta polypeptide): ExTRI; PMID 12167649
- NEUROD1 (neuronal differentiation 1): ExTRI; PMID 18035054
- VPS4B (vacuolar protein sorting 4 homolog B): ExTRI; PMID 9832517
- GCGR (glucagon receptor): ExTRI; PMID 22198437
- PC (pyruvate carboxylase): ExTRI; PMID 20001964
